rocA1 regulon
Pseudomonas aeruginosa PAO1, Abasy Atlas

Regulator gene: PA3948, two-component response regulator RocA1

Activated targets (2):
- cupC1 (PA0992), fimbrial subunit CupC1: strong evidence
- cupB1 (PA4086), fimbrial subunit CupB1: strong evidence
